Regulog: ykkC-yxkD - Mycobacteriaceae
Species: Mycobacteriaceae
Database: RegPrecise 3
Biological process: Multidrug resistance
Regulator family: RF00442
Regulator type: RNA regulatory element
Genomes: Mycobacterium avium 104 (1 genes); Mycobacterium flavescens PYR-GCK (1 genes); Mycobacterium vanbaalenii PYR-1 (1 genes)

Regulated gene orthologs, most conserved first:
- COG4402 (Putative sodium-solute symporter): 2 of 3 genomes (Mflv_0093, Mvan_0815)
- MAV_2141 (Hypothetical protein): 1 of 3 genomes (MAV_2141)
